MNXR197657: dihydrolipoyl dehydrogenase

Reaction: NADH (MNXM10) + (R)-lipoate (MNXM1371179) + 2 H(+) (MNXM1) = dihydrolipoic acid (MNXM1370824) + NAD(+) (MNXM8)
Mass and charge balanced.
Compounds:
- NADH (MNXM10; chebi:57945), C21H27N7O14P2, charge -2, SMILES NC(=O)C1=CN([C@@H]2O[C@H](COP(=O)([O-])OP(=O)([O-])OC[C@H]3O[C@@H](N4C=NC5=C4N=CN=C5N)[C@H](O)[C@@H]3O)[C@@H](O)[C@H]2O)C=CC1
- (R)-lipoate (MNXM1371179; chebi:83088), C8H13O2S2, charge -1, SMILES O=C([O-])CCCC[C@@H]1CCSS1
- H(+) (MNXM1; mnx:PROTON), H, charge 1, SMILES [H+]
- dihydrolipoic acid (MNXM1370824; chebi:18047), C8H16O2S2, charge 0, SMILES O=C(O)CCCCC(S)CCS
- NAD(+) (MNXM8; chebi:57540), C21H26N7O14P2, charge -1, SMILES NC(=O)C1=CC=C[N+]([C@@H]2O[C@H](COP(=O)([O-])OP(=O)([O-])OC[C@H]3O[C@@H](N4C=NC5=C4N=CN=C5N)[C@H](O)[C@@H]3O)[C@@H](O)[C@H]2O)=C1
EC numbers: 1.8.1.4 (dihydrolipoyl dehydrogenase)

The same reaction in each source database:
- SABIO-RK 12863: NADH + H+ + Lipoate = NAD+ + Dihydrolipoate
